Pathway figure: G protein-coupled receptor (GPCR) signaling pathway
Paper: Unraveling the Molecular Nexus between GPCRs, ERS, and EMT. Niti Kumari, et al. Mediators Inflamm. 2021;2021:6655417. PMC7943314, F1

Caption: G protein-coupled receptor (GPCR) signaling pathway. Human GPCRs are seven-transmembrane receptor proteins divided into six classes (A, B1, B2, C, F, and Taste2). They receive signals from various stimuli (hormones, growth factors, neurotransmitters, etc.) and transduce the signal through G proteins in the cytosol. G proteins are made up of three subunits (α, β, and γ) and are anchored in the plasma membrane by binding through the α and γ subunits, while GPCRs bind G proteins through the α subunit. In the absence of stimuli, the Gα subunit binds ADP and is inactive. However, upon activation, the α subunit binds ATP and dissociates from the β and γ subunits. There are four different types of Gα subunits (Gαs, Gαi/o, Gαq/11, and Gα12/13), which further relay the signal to downstream targets, ultimately leading to gene transcription. The dissociated Gβ-Gγ dimer also participates in various downstream signaling pathways. In cancer, GPCR signaling is altered, leading to the activation of genes involved in cancer cell survival and progression.
